Organism: Gallus gallus (Chicken)

Sub-pathway: CDP-diacylglycerol from sn-glycerol 3-phosphate
Step 1 of 3: Glycerol-3-phosphate acyltransferase 3, gene GPAT3, UniProt Q5ZLL8, EC 2.3.1.15, 2.3.1.51
  sn-glycerol 3-phosphate + an acyl-CoA => a 1-acyl-sn-glycero-3-phosphate + CoA [RHEA:15325]
  a 1-acyl-sn-glycero-3-phosphate + an acyl-CoA => a 1,2-diacyl-sn-glycero-3-phosphate + CoA [RHEA:19709]
  dodecanoyl-CoA + sn-glycerol 3-phosphate => 1-dodecanoyl-sn-glycerol 3-phosphate + CoA [RHEA:35727]
  sn-glycerol 3-phosphate + hexadecanoyl-CoA => 1-hexadecanoyl-sn-glycero-3-phosphate + CoA [RHEA:35723]
  sn-glycerol 3-phosphate + (9Z)-octadecenoyl-CoA => 1-(9Z-octadecenoyl)-sn-glycero-3-phosphate + CoA [RHEA:37199]
  (9Z,12Z)-octadecadienoyl-CoA + sn-glycerol 3-phosphate => 1-(9Z,12Z)-octadecadienoyl-sn-glycero-3-phosphate + CoA [RHEA:37203]
  1-tetradecanoyl-sn-glycerol 3-phosphate + (9Z)-octadecenoyl-CoA => 1-tetradecanoyl-2-(9Z)-octadecenoyl-sn-glycero-3-phosphate + CoA [RHEA:37187]
  1-hexadecanoyl-sn-glycero-3-phosphate + (9Z)-octadecenoyl-CoA => 1-hexadecanoyl-2-(9Z-octadecenoyl)-sn-glycero-3-phosphate + CoA [RHEA:33187]
  1-(9Z-octadecenoyl)-sn-glycero-3-phosphate + (9Z)-octadecenoyl-CoA => 1,2-di-(9Z-octadecenoyl)-sn-glycero-3-phosphate + CoA [RHEA:37131]
  1-(6Z,9Z,12Z-octadecatrienoyl)-sn-glycero-3-phosphate + (9Z)-octadecenoyl-CoA => (6Z,9Z,12Z)-octadecatrienoyl-2-(9Z)-octadecenoyl-sn-glycero-3-phosphate + CoA [RHEA:37179]
  1-(9Z,12Z,15Z)-octadecatrienoyl-sn-glycero-3-phosphate + (9Z)-octadecenoyl-CoA => 1-(9Z,12Z,15Z)-octadecatrienoyl-2-(9Z)-octadecenoyl-sn-glycero-3-phosphate + CoA [RHEA:37139]
  1-(9Z-octadecenoyl)-sn-glycero-3-phosphate + tetradecanoyl-CoA => 1-(9Z)-octadecenoyl-2-tetradecanoyl-sn-glycero-3-phosphate + CoA [RHEA:37171]
  1-(9Z-octadecenoyl)-sn-glycero-3-phosphate + hexadecanoyl-CoA => 1-(9Z)-octadecenoyl-2-hexadecanoyl-sn-glycero-3-phosphate + CoA [RHEA:37143]
  1-(9Z-octadecenoyl)-sn-glycero-3-phosphate + octadecanoyl-CoA => 1-(9Z-octadecenoyl)-2-octadecanoyl-sn-glycero-3-phosphate + CoA [RHEA:37147]
  1-(9Z-octadecenoyl)-sn-glycero-3-phosphate + (9Z,12Z)-octadecadienoyl-CoA => 1-(9Z)-octadecenoyl-2-(9Z,12Z)-octadecadienoyl-sn-glycero-3-phosphate + CoA [RHEA:37159]
  1-(5Z,8Z,11Z,14Z-eicosatetraenoyl)-sn-glycero-3-phosphate + (9Z)-octadecenoyl-CoA => 1-(5Z,8Z,11Z,14Z)-eicosatetraenoyl-2-(9Z)-octadecenoyl-sn-glycero-3-phosphate + CoA [RHEA:37455]
  Location: Endoplasmic reticulum membrane; Multi-pass membrane protein
  Function: Converts glycerol-3-phosphate to 1-acyl-sn-glycerol-3-phosphate (lysophosphatidic acid or LPA) by incorporating an acyl moiety at the sn-1 position of the glycerol backbone. Also converts LPA into 1,2-diacyl-sn-glycerol-3-phosphate (phosphatidic acid or PA) by incorporating an acyl moiety at the sn-2 position of the glycerol backbone. Protects cells against lipotoxicity.
Step 2 of 3: Lysocardiolipin acyltransferase 1, gene LCLAT1, UniProt Q5F3X0, EC 2.3.1.-, 2.3.1.51
  a 1-acyl-sn-glycero-3-phosphate + an acyl-CoA => a 1,2-diacyl-sn-glycero-3-phosphate + CoA [RHEA:19709]
  a 1-acyl-sn-glycero-3-phospho-(1D-myo-inositol) + an acyl-CoA => a 1,2-diacyl-sn-glycero-3-phospho-(1D-myo-inositol) + CoA [RHEA:33195]
  1-acyl-sn-glycero-3-phospho-(1'-sn-glycerol) + an acyl-CoA => a 1,2-diacyl-sn-glycero-3-phospho-(1'-sn-glycerol) + CoA [RHEA:33203]
  1-hexadecanoyl-sn-glycero-3-phosphate + (9Z)-octadecenoyl-CoA => 1-hexadecanoyl-2-(9Z-octadecenoyl)-sn-glycero-3-phosphate + CoA [RHEA:33187]
  1-(9Z-octadecenoyl)-sn-glycero-3-phosphate + (9Z)-octadecenoyl-CoA => 1,2-di-(9Z-octadecenoyl)-sn-glycero-3-phosphate + CoA [RHEA:37131]
  1-(9Z,12Z)-octadecadienoyl-sn-glycero-3-phosphate + (9Z)-octadecenoyl-CoA => 1-(9Z,12Z)-octadecadienoyl-2-(9Z)-octadecenoyl-sn-glycero-3-phosphate + CoA [RHEA:37135]
  1-(9Z,12Z,15Z)-octadecatrienoyl-sn-glycero-3-phosphate + (9Z)-octadecenoyl-CoA => 1-(9Z,12Z,15Z)-octadecatrienoyl-2-(9Z)-octadecenoyl-sn-glycero-3-phosphate + CoA [RHEA:37139]
  1-(9Z-octadecenoyl)-sn-glycero-3-phosphate + hexadecanoyl-CoA => 1-(9Z)-octadecenoyl-2-hexadecanoyl-sn-glycero-3-phosphate + CoA [RHEA:37143]
  1-(9Z-octadecenoyl)-sn-glycero-3-phosphate + octadecanoyl-CoA => 1-(9Z-octadecenoyl)-2-octadecanoyl-sn-glycero-3-phosphate + CoA [RHEA:37147]
  1-acyl-sn-glycero-3-phospho-(1'-sn-glycerol) + (9Z)-octadecenoyl-CoA => 1-acyl-2-(9Z-octadecenoyl)-sn-glycero-3-phospho-(1'-sn-glycerol) + CoA [RHEA:37619]
  a 1-acyl-sn-glycero-3-phospho-(1D-myo-inositol) + (9Z)-octadecenoyl-CoA => a 1-acyl-2-(9Z-octadecenoyl)-sn-glycero-3-phospho-(1D-myo-inositol) + CoA [RHEA:37623]
  1-hexadecanoyl-sn-glycero-3-phospho-(1D-myo-inositol) + hexadecanoyl-CoA => 1,2-dihexadecanoyl-sn-glycero-3-phospho-(1D-myo-inositol) + CoA [RHEA:35871]
  1-hexadecanoyl-sn-glycero-3-phospho-(1D-myo-inositol) + octadecanoyl-CoA => 1-hexadecanoyl-2-octadecanoyl-sn-glycero-3-phospho-(1D-myo-inositol) + CoA [RHEA:35875]
  1-hexadecanoyl-sn-glycero-3-phospho-(1D-myo-inositol) + (9Z)-octadecenoyl-CoA => 1-hexadecanoyl-2-(9Z-octadecenoyl)-sn-glycero-3-phospho-(1D-myo-inositol) + CoA [RHEA:35879]
  1-hexadecanoyl-sn-glycero-3-phospho-(1D-myo-inositol) + (9Z,12Z)-octadecadienoyl-CoA => 1-hexadecanoyl-2-(9Z,12Z-octadecadienoyl)-sn-glycero-3-phospho-(1D-myo-inositol) + CoA [RHEA:35883]
  1-hexadecanoyl-sn-glycero-3-phospho-(1D-myo-inositol) + (5Z,8Z,11Z,14Z)-eicosatetraenoyl-CoA => 1-hexadecanoyl-2-(5Z,8Z,11Z,14Z-eicosatetraenoyl)-sn-glycero-3-phospho-D-myo-inositol + CoA [RHEA:35867]
  1-hexadecanoyl-sn-glycero-3-phospho-(1'-sn-glycerol) + hexadecanoyl-CoA => 1,2-dihexadecanoyl-sn-glycero-3-phospho-(1'-sn-glycerol) + CoA [RHEA:35851]
  1-hexadecanoyl-sn-glycero-3-phospho-(1'-sn-glycerol) + octadecanoyl-CoA => 1-hexadecanoyl-2-octadecanoyl-sn-glycero-3-phospho-(1'-sn-glycerol) + CoA [RHEA:35887]
  1-hexadecanoyl-sn-glycero-3-phospho-(1'-sn-glycerol) + (9Z)-octadecenoyl-CoA => 1-hexadecanoyl-2-(9Z-octadecenoyl)-sn-glycero-3-phospho-(1'-sn-glycerol) + CoA [RHEA:35891]
  1-hexadecanoyl-sn-glycero-3-phospho-(1'-sn-glycerol) + (9Z,12Z)-octadecadienoyl-CoA => 1-hexadecanoyl-2-(9Z,12Z-octadecadienoyl)-sn-glycero-3-phospho-(1'-sn-glycerol) + CoA [RHEA:35895]
  1-tetradecanoyl-sn-glycero-3-phospho-(1'-sn-glycerol) + (9Z)-octadecenoyl-CoA => 1-tetradecanoyl-2-(9Z-octadecenoyl)-sn-glycero-3-phospho-(1'-sn-glycerol) + CoA [RHEA:37643]
  1-octadecanoyl-sn-glycero-3-phospho-(1'-sn-glycerol) + (9Z)-octadecenoyl-CoA => 1-octadecanoyl-2-(9Z-octadecenoyl)-sn-glycero-3-phospho-(1'-sn-glycerol) + CoA [RHEA:37647]
  1-(9Z-octadecenoyl)-sn-glycero-3-phospho-(1'-sn-glycerol) + (9Z)-octadecenoyl-CoA => 1,2-di-(9Z-octadecenoyl)-sn-glycero-3-phospho-(1'-sn-glycerol) + CoA [RHEA:37651]
  1-hexadecanoyl-sn-glycero-3-phospho-(1D-myo-inositol) + dodecanoyl-CoA => 1-hexadecanoyl-2-dodecanoyl-sn-glycero-3-phospho-(1D-myo-inositol) + CoA [RHEA:37639]
  1',3'-bis-[1-acyl-sn-glycero-3-phospho]-glycerol + (9Z)-octadecenoyl-CoA => 1'-[1-acyl-2-(9Z)-octadecenoyl-sn-glycero-3-phospho],3'-[1-acyl,2-hydroxy-sn-glycero-3-phospho]-glycerol + CoA [RHEA:37615]
  1'-[1,2-diacyl-sn-glycero-3-phospho],3'-[1-acyl-sn-glycero-3-phospho]-glycerol + (9Z)-octadecenoyl-CoA => 1'-[1,2-diacyl-sn-glycero-3-phospho],3'-[1-acyl,2-(9Z)-octadecenoyl-sn-glycero-3-phospho]-glycerol + CoA [RHEA:37611]
  1'-[1,2-diacyl-sn-glycero-3-phospho],3'-[1-acyl-sn-glycero-3-phospho]-glycerol + (9Z,12Z)-octadecadienoyl-CoA => 1'-[1,2-diacyl-sn-glycero-3-phospho],3'-[1-acyl,2-(9Z,12Z)-octadecadienoyl-sn-glycero-3-phospho]-glycerol + CoA [RHEA:37675]
  1'-[1,2-diacyl-sn-glycero-3-phospho],3'-[1-acyl-sn-glycero-3-phospho]-glycerol + dodecanoyl-CoA => 1'-[1,2-diacyl-sn-glycero-3-phospho],3'-[1-acyl,2-dodecanoyl-sn-glycero-3-phospho]-glycerol + CoA [RHEA:37679]
  1',3'-bis-[1-acyl-sn-glycero-3-phospho]-glycerol + dodecanoyl-CoA => 1'-[1-acyl-2-dodecanoyl-sn-glycero-3-phospho],3'-[1-acyl,2-hydroxy-sn-glycero-3-phospho]-glycerol + CoA [RHEA:37683]
  a 1-acyl-sn-glycero-3-phosphate + (9Z)-octadecenoyl-CoA => a 1-acyl-2-(9Z-octadecenoyl)-sn-glycero-3-phosphate + CoA [RHEA:37427]
  1',3'-bis-[1-acyl-sn-glycero-3-phospho]-glycerol + (9Z,12Z)-octadecadienoyl-CoA => 1'-[1-acyl-2-(9Z,12Z)-octadecadienoyl-sn-glycero-3-phospho],3'-[1-acyl,2-hydroxy-sn-glycero-3-phospho]-glycerol + CoA [RHEA:37687]
  1',3'-bis-[1-acyl-sn-glycero-3-phospho]-glycerol + hexadecanoyl-CoA => 1'-[1-acyl-2-hexadecanoyl-sn-glycero-3-phospho],3'-[1-acyl,2-hydroxy-sn-glycero-3-phospho]-glycerol + CoA [RHEA:37691]
  1',3'-bis-[1-acyl-sn-glycero-3-phospho]-glycerol + octadecanoyl-CoA => 1'-[1-acyl-2-octadecanoyl-sn-glycero-3-phospho],3'-[1-acyl,2-hydroxy-sn-glycero-3-phospho]-glycerol + CoA [RHEA:37695]
  1'-[1,2-diacyl-sn-glycero-3-phospho],3'-[1-acyl-sn-glycero-3-phospho]-glycerol + octanoyl-CoA => 1'-[1,2-diacyl-sn-glycero-3-phospho],3'-[1-acyl,2-octanoyl-sn-glycero-3-phospho]-glycerol + CoA [RHEA:38623]
  1',3'-bis-[1-acyl-sn-glycero-3-phospho]-glycerol + octanoyl-CoA => 1'-[1-acyl-2-octanoyl-sn-glycero-3-phospho],3'-[1-acyl,2-hydroxy-sn-glycero-3-phospho]-glycerol + CoA [RHEA:38627]
  1'-[1,2-diacyl-sn-glycero-3-phospho],3'-[1-acyl-sn-glycero-3-phospho]-glycerol + hexadecanoyl-CoA => 1'-[1,2-diacyl-sn-glycero-3-phospho],3'-[1-acyl,2-hexadecanoyl-sn-glycero-3-phospho]-glycerol + CoA [RHEA:38631]
  1'-[1,2-diacyl-sn-glycero-3-phospho],3'-[1-acyl-sn-glycero-3-phospho]-glycerol + (5Z,8Z,11Z,14Z)-eicosatetraenoyl-CoA => 1'-[1,2-diacyl-sn-glycero-3-phospho],3'-[1-acyl,2-(5Z,8Z,11Z,14Z)-eicosatetraenoyl-sn-glycero-3-phospho]-glycerol + CoA [RHEA:38635]
  1',3'-bis-[1-acyl-sn-glycero-3-phospho]-glycerol + (5Z,8Z,11Z,14Z)-eicosatetraenoyl-CoA => 1'-[1-acyl-2-(5Z,8Z,11Z,14Z)-eicosatetraenoyl-sn-glycero-3-phospho],3'-[1-acyl,2-hydroxy-sn-glycero-3-phospho]-glycerol + CoA [RHEA:38639]
  a 1-acyl-sn-glycero-3-phospho-(1D-myo-inositol) + octadecanoyl-CoA => a 1-acyl-2-octadecanoyl-sn-glycero-3-phospho-(1D-myo-inositol) + CoA [RHEA:43960]
  a 2-acyl-sn-glycero-3-phospho-D-myo-inositol + octadecanoyl-CoA => 1-octadecanoyl-2-acyl-sn-glycero-3-phospho-1D-myo-inositol + CoA [RHEA:43964]
  Location: Endoplasmic reticulum membrane; Multi-pass membrane protein

Pathway: CDP-diacylglycerol biosynthesis (phospholipid metabolism) in Gallus gallus (Chicken).
